Organism: Homo sapiens
Source: scConnect, family

Members (7):
SLC10A1, SLC10A2, SLC10A3, SLC10A4, SLC10A5, SLC10A6, SLC10A7

Category: SLC10 family of sodium-bile acid co-transporters